Organism: Bacillus subtilis 168
Source: SubtiWiki

Activated targets (2):
Operon pftA-pftB
  - pftA (BSU_28910), pyruvate transporter
  - pftB (BSU_28900), pyruvate transporter

Regulon: lytT regulon
two-component response regulator
Regulator gene: two-component response regulator [LytS]
Function: control of pyruvate utilization
Locus: BSU_28920
References: PMID 27422364
